MNXR204867: reaction in the MetaNetX namespace

Reaction: UDP (MNXM1102128) + keratan sulfate II biosynthesis, precursor 2 (MNXM1560639) + H(+) (MNXM1) = UDP-alpha-D-galactose (MNXM1104754) + keratan sulfate II biosynthesis, precursor 1 (MNXM1560637)
Mass and charge balanced.
Compounds:
- UDP (MNXM1102128; chebi:58223), C9H11N2O12P2, charge -3, SMILES O=C1C=CN([C@@H]2O[C@H](COP(=O)([O-])OP(=O)([O-])[O-])[C@@H](O)[C@H]2O)C(=O)N1
- keratan sulfate II biosynthesis, precursor 2 (MNXM1560639; vmhM:ksii_core2_pre2), C42H67N4O31, charge -3, SMILES CC([O-])=N[C@@H]1[C@H](OC2[C@@H](CO)O[C@H](OC3[C@@H](CO)OC(OC[C@H](N)C(=O)O)[C@H](N=C(C)[O-])[C@H]3O)[C@H](O)[C@H]2O)O[C@@H](CO)[C@H](O[C@]2(C(=O)O)C[C@H](O)[C@@H](N=C(C)[O-])[C@H]([C@H](OC3O[C@H](CO)[C@H](O)[C@H](O)[C@H]3O)[C@H](O)CO)O2)[C@H]1O
- H(+) (MNXM1; mnx:PROTON), H, charge 1, SMILES [H+]
- UDP-alpha-D-galactose (MNXM1104754; chebi:66914), C15H22N2O17P2, charge -2, SMILES O=C1C=CN([C@@H]2O[C@H](COP(=O)([O-])OP(=O)([O-])O[C@H]3O[C@H](CO)[C@H](O)[C@H](O)[C@H]3O)[C@@H](O)[C@H]2O)C(=O)N1
- keratan sulfate II biosynthesis, precursor 1 (MNXM1560637; vmhM:ksii_core2_pre1), C36H57N4O26, charge -3, SMILES CC([O-])=N[C@@H]1[C@H](OC2[C@@H](CO)O[C@H](OC3[C@@H](CO)OC(OC[C@H](N)C(=O)O)[C@H](N=C(C)[O-])[C@H]3O)[C@H](O)[C@H]2O)O[C@@H](CO)[C@H](O[C@]2(C(=O)O)C[C@H](O)[C@@H](N=C(C)[O-])[C@H]([C@H](O)[C@H](O)CO)O2)[C@H]1O

The same reaction in each source database:
- VMH G14T2g: UDP-D-galactose(2-) + keratan sulfate II biosynthesis, precursor 1 => h + UDP + keratan sulfate II biosynthesis, precursor 2
